Reaction: 1,2-Diacyl-sn-glycerol(14:0/20:5(5Z,8Z,11Z,14Z,17Z)) (MNXM1091508) + Phosphatidylcholine(20:5(5Z,8Z,11Z,14Z,17Z)/16:0) (MNXM1093794) = 1-20:5(5Z,8Z,11Z,14Z,17Z)-2-lysophosphatidylcholine (MNXM1091654) + Triacylglycerol (14:0/20:5(5Z,8Z,11Z,14Z,17Z)/16:0) (MNXM1094163)
Not balanced or not checked.

The same reaction in each source database:
- BiGG: 1-20:5(5Z,8Z,11Z,14Z,17Z)-2-lysophosphatidylcholine + Triacylglycerol (14:0/20:5(5Z,8Z,11Z,14Z,17Z)/16:0) = 1,2-Diacyl-sn-glycerol(14:0/20:5(5Z,8Z,11Z,14Z,17Z)) + Phosphatidylcholine(20:5(5Z,8Z,11Z,14Z,17Z)/16:0)

Names: Phospholipid: diacylglycerol acyltransferase (14:0/20:5(5Z,8Z,11Z,14Z,17Z)/16:0)

Source identifiers: BiGG PLDAGAT_MYRS_EPA_PALM_PC_6_c
MetaNetX MNXR161713
